# TRBJ1-2
Organism: Homo sapiens
Identifier: A0A0J9YX06
Protein name: T cell receptor beta joining 1-2

Regulation collected from pathway and interaction resources:
- FOXP3 (Forkhead box protein P3) regulates transcription of TRBJ1-2 [HTRIdb; PMID 20554955]

Intercellular roles and location: plasma membrane, receptor